# Ddhd1, DDHD domain containing 1 (Macaca mulatta)

Lipid-related gene in the LIPID MAPS Proteome Database (LMP013267). Gene ID 305816. UniProt Q3ZAU5.

Alternate names: phospholipase DDHD1;
Map Location: 15p14